Reaction: (E)-feruloyl-CoA + H(+) + NADPH = NADP(+) + CoA + (E)-coniferaldehyde
Mass and charge balanced.
Compounds:
- (E)-feruloyl-CoA (MNXM1369395; chebi:87305), C31H40N7O19P3S, charge -4, SMILES COC1=CC(/C=C/C(=O)SCCNC(=O)CCNC(=O)[C@H](O)C(C)(C)COP(=O)([O-])OP(=O)([O-])OC[C@H]2O[C@@H](N3C=NC4=C3N=CN=C4N)[C@H](O)[C@@H]2OP(=O)([O-])[O-])=CC=C1O
- H(+) (MNXM1; mnx:PROTON), H, charge 1, SMILES [H+]
- NADPH (MNXM738702; chebi:57783), C21H26N7O17P3, charge -4, SMILES NC(=O)C1=CN([C@@H]2O[C@H](COP(=O)([O-])OP(=O)([O-])OC[C@H]3O[C@@H](N4C=NC5=C4N=CN=C5N)[C@H](OP(=O)([O-])[O-])[C@@H]3O)[C@@H](O)[C@H]2O)C=CC1
- NADP(+) (MNXM5; chebi:58349), C21H25N7O17P3, charge -3, SMILES NC(=O)C1=CC=C[N+]([C@@H]2O[C@H](COP(=O)([O-])OP(=O)([O-])OC[C@H]3O[C@@H](N4C=NC5=C4N=CN=C5N)[C@H](OP(=O)([O-])[O-])[C@@H]3O)[C@@H](O)[C@H]2O)=C1
- CoA (MNXM727276; chebi:57287), C21H32N7O16P3S, charge -4, SMILES CC(C)(COP(=O)([O-])OP(=O)([O-])OC[C@H]1O[C@@H](N2C=NC3=C2N=CN=C3N)[C@H](O)[C@@H]1OP(=O)([O-])[O-])[C@@H](O)C(=O)NCCC(=O)NCCS
- (E)-coniferaldehyde (MNXM858; chebi:16547), C10H10O3, charge 0, SMILES COC1=CC(/C=C/C=O)=CC=C1O

The same reaction in each source database:
- KEGG: Coniferyl aldehyde + CoA + NADP+ <=> Feruloyl-CoA + NADPH + H+
- MetaCyc: H+ + feruloyl-CoA + NADPH => coniferaldehyde + NADP+ + coenzyme A
- Rhea: (E)-coniferaldehyde + NADP(+) + CoA = (E)-feruloyl-CoA + NADPH + H(+)
- ModelSEED: NADP + CoA + Ferulaldehyde = NADPH + H+ + Feruloyl-CoA
- ModelSEED: NADPH + H+ + Feruloyl-CoA = NADP + CoA + Ferulaldehyde

Names: coniferyl aldehyde:NADP+ oxidoreductase (CoA-feruloylating); Coniferyl aldehyde:NADP+ oxidoreductase (CoA-feruloylating); Coniferyl aldehyde:NADP+ oxidoreductase (CoA-cinnamoylating); NADP+ oxidoreductase (CoA-feruloylating); R02193; rxn1070_r; rxn1070_x; cinnamoyl-CoA reductase
EC numbers: 1.2.1.44 (cinnamoyl-CoA reductase)
Source identifiers: KEGG R02193, MetaCyc RXN-1106, Rhea 64648, ModelSEED rxn01570, ModelSEED rxn31947, ModelSEED rxn31952
MetaNetX MNXR195678
